Organism: Homo sapiens
Assembly: Heterodimer

Components:
CDC50B (Cell cycle control protein 50B, UniProt Q3MIR4), 1 copy
ATP8A1 (Phospholipid-transporting ATPase IA, UniProt Q9Y2Q0), 1 copy

EC: 7.6.2.1
Rhea reactions: RHEA:38567
Evidence: physical interaction evidence used in manual assertion (ECO:0000353); intact:EBI-26441687
References: PMID 27458383, PMID 31416931, PMID 20961850, PMID 30509129, PMID 26567335, PMID 25315773

Complex: ATP8A1-CDC50B P4-ATPase complex
Complex Portal accession: CPX-6286
Also called: Class 1a flippase complex; ATP8B1-CDC50A flippase complex

A membrane pump which actively translocates, or flips, phospholipids across cell membranes from the exoplasmic to the cytoplasmic leaflet of the lipid bilayer. This generates and maintains membrane lipid asymmetry, a property essential for a wide variety of cellular processes such as vesicle budding and intracellular vesicle trafficking. Transport is accomplished by cyclic changes between two main enzyme conformations, during which the ATP8A1 ATPase is phosphorylated by ATP at a conserved aspartate residue (Asp-409) and subsequently dephosphorylated. CDC50 proteins are required for transport of P4‐ATPases from the endoplasmic reticulum to their final destinations and may also affect the catalytic cycle of the complex.

Properties: ATP-dependent phosphorylation induces a large rotational movement of the actuator domain of the ATPase around the phosphorylation site in the phosphorylation domain. This is accompanied by lateral shifts of the first and second transmembrane helices, thereby allowing phospholipid binding. The phospholipid head group passes through the hydrophilic cleft, while the acyl chain is exposed toward the lipid environment.

Gene Ontology: plasma membrane (GO:0005886); ATP binding (GO:0005524); ATPase activity (GO:0016887); phospholipid-translocating ATPase complex (GO:1990531); glycerophospholipid flippase activity (GO:0140333)